Enzyme: Pak3
Species: Rattus norvegicus
Database: iPTMnet
Note: the organism is that of the substrates

Substrates (phosphorylation sites) (2):
- Pak3 (p21 (RAC1) activated kinase 3): S139 (UniProt); S50 (UniProt); T421 (UniProt); PMID 11278486
- Syn1 (synapsin I): S603 (SIGNOR); PMID 12237306
